15-Hydroxy-11 alpha,9 alpha-(epoxymethano)prosta-5,13-dienoic Acid
Homo sapiens, Comparative Toxicogenomics Database, MeSH D019796

15-Hydroxy-11 alpha,9 alpha-(epoxymethano)prosta-5,13-dienoic Acid results in increased phosphorylation of protein:
- AKT1, MAPK1, MAPK3, NCF1 (PMID 35288162)

15-Hydroxy-11 alpha,9 alpha-(epoxymethano)prosta-5,13-dienoic Acid results in increased expression of protein:
- ITGAM, SELP (PMID 11116075)
- PROM1 (PMID 30421542)

15-Hydroxy-11 alpha,9 alpha-(epoxymethano)prosta-5,13-dienoic Acid results in increased expression of protein modified form:
- PLCB3 (PMID 18291361)

15-Hydroxy-11 alpha,9 alpha-(epoxymethano)prosta-5,13-dienoic Acid results in increased expression of mRNA:
- PROM1 (PMID 30421542)

Interactions in context:
- ICI 192605 inhibits the reaction [15-Hydroxy-11 alpha,9 alpha-(epoxymethano)prosta-5,13-dienoic Acid results in increased expression of ITGAM protein] (PMID 11116075)
- Cycloheximide inhibits the reaction [[Raloxifene Hydrochloride co-treated with 15-Hydroxy-11 alpha,9 alpha-(epoxymethano)prosta-5,13-dienoic Acid] results in increased expression of NOS2 protein] (PMID 28138957)
- Dactinomycin inhibits the reaction [[Raloxifene Hydrochloride co-treated with 15-Hydroxy-11 alpha,9 alpha-(epoxymethano)prosta-5,13-dienoic Acid] results in increased expression of NOS2 protein] (PMID 28138957)
- Fulvestrant inhibits the reaction [[Raloxifene Hydrochloride co-treated with 15-Hydroxy-11 alpha,9 alpha-(epoxymethano)prosta-5,13-dienoic Acid] results in increased expression of NOS2 protein] (PMID 28138957)
- [Lipopolysaccharides co-treated with 15-Hydroxy-11 alpha,9 alpha-(epoxymethano)prosta-5,13-dienoic Acid] results in increased expression of NOS2 protein (PMID 28138957)
- pyrrolidine dithiocarbamic acid inhibits the reaction [[Raloxifene Hydrochloride co-treated with 15-Hydroxy-11 alpha,9 alpha-(epoxymethano)prosta-5,13-dienoic Acid] results in increased expression of NOS2 protein] (PMID 28138957)
- [Raloxifene Hydrochloride co-treated with 15-Hydroxy-11 alpha,9 alpha-(epoxymethano)prosta-5,13-dienoic Acid] results in increased expression of NOS2 protein (PMID 28138957)
- Resveratrol inhibits the reaction [15-Hydroxy-11 alpha,9 alpha-(epoxymethano)prosta-5,13-dienoic Acid results in increased expression of PLCB3 protein modified form] (PMID 18291361)
- 15-Hydroxy-11 alpha,9 alpha-(epoxymethano)prosta-5,13-dienoic Acid affects the reaction [Melatonin results in decreased expression of PROM1 protein] (PMID 30421542)
- 15-Hydroxy-11 alpha,9 alpha-(epoxymethano)prosta-5,13-dienoic Acid inhibits the reaction [Melatonin results in decreased expression of PROM1 mRNA] (PMID 30421542)
- 15-Hydroxy-11 alpha,9 alpha-(epoxymethano)prosta-5,13-dienoic Acid binds to and results in increased activity of PTGDR protein (PMID 9579725)
- 15-Hydroxy-11 alpha,9 alpha-(epoxymethano)prosta-5,13-dienoic Acid inhibits the reaction [Prostaglandin D2 binds to PTGDR protein] (PMID 9579725)
- 1-(6-((3-methoxyestra-1,3,5(10)-trien-17-yl)amino)hexyl)-1H-pyrrole-2,5-dione inhibits the reaction [15-Hydroxy-11 alpha,9 alpha-(epoxymethano)prosta-5,13-dienoic Acid results in increased expression of SELP protein] (PMID 18291361)
- 1-(6-((3-methoxyestra-1,3,5(10)-trien-17-yl)amino)hexyl)-1H-pyrrole-2,5-dione promotes the reaction [Resveratrol inhibits the reaction [15-Hydroxy-11 alpha,9 alpha-(epoxymethano)prosta-5,13-dienoic Acid results in increased expression of SELP protein]] (PMID 18291361)
- ICI 192605 inhibits the reaction [15-Hydroxy-11 alpha,9 alpha-(epoxymethano)prosta-5,13-dienoic Acid results in increased expression of SELP protein] (PMID 11116075)
- Resveratrol inhibits the reaction [15-Hydroxy-11 alpha,9 alpha-(epoxymethano)prosta-5,13-dienoic Acid results in increased expression of SELP protein] (PMID 18291361)
- Resveratrol promotes the reaction [1-(6-((3-methoxyestra-1,3,5(10)-trien-17-yl)amino)hexyl)-1H-pyrrole-2,5-dione inhibits the reaction [15-Hydroxy-11 alpha,9 alpha-(epoxymethano)prosta-5,13-dienoic Acid results in increased expression of SELP protein]] (PMID 18291361)
- TAC1 protein results in decreased activity of 15-Hydroxy-11 alpha,9 alpha-(epoxymethano)prosta-5,13-dienoic Acid (PMID 18463244)
- 15-Hydroxy-11 alpha,9 alpha-(epoxymethano)prosta-5,13-dienoic Acid binds to and results in increased activity of TBXA2R protein (PMID 15792681, 19828703)
- quercetin 3,7,3',4'-tetrasulfate inhibits the reaction [15-Hydroxy-11 alpha,9 alpha-(epoxymethano)prosta-5,13-dienoic Acid binds to and results in increased activity of TBXA2R protein] (PMID 15792681)
- quercetin 3-acetyl-7,3',4'-trisulfate inhibits the reaction [15-Hydroxy-11 alpha,9 alpha-(epoxymethano)prosta-5,13-dienoic Acid binds to and results in increased activity of TBXA2R protein] (PMID 15792681)

Effects on cell and tissue processes:
- 15-Hydroxy-11 alpha,9 alpha-(epoxymethano)prosta-5,13-dienoic Acid binds to and results in increased cAMP biosynthetic process, in HEK293 Cells (PMID 9579725)
- 15-Hydroxy-11 alpha,9 alpha-(epoxymethano)prosta-5,13-dienoic Acid affects cellular calcium ion homeostasis, in Blood Platelets, Intracellular Space (PMID 35288162)
- [15-Hydroxy-11 alpha,9 alpha-(epoxymethano)prosta-5,13-dienoic Acid affects cellular calcium ion homeostasis] which results in increased abundance of Calcium, in Blood Platelets, Intracellular Space (PMID 35288162)
- 15-Hydroxy-11 alpha,9 alpha-(epoxymethano)prosta-5,13-dienoic Acid results in increased platelet activation, in Blood Platelets (PMID 35288162)
- [15-Hydroxy-11 alpha,9 alpha-(epoxymethano)prosta-5,13-dienoic Acid results in increased platelet activation] which results in increased secretion of Adenosine Triphosphate, in Blood Platelets (PMID 35288162)
- 15-Hydroxy-11 alpha,9 alpha-(epoxymethano)prosta-5,13-dienoic Acid results in increased platelet aggregation, in Blood Platelets (PMID 26482867, 35288162)
- puag-haad inhibits the reaction [15-Hydroxy-11 alpha,9 alpha-(epoxymethano)prosta-5,13-dienoic Acid results in increased platelet aggregation], in Blood Platelets (PMID 35288162)
- 15-Hydroxy-11 alpha,9 alpha-(epoxymethano)prosta-5,13-dienoic Acid results in increased positive regulation of release of sequestered calcium ion into cytosol, in Blood Platelets, Cells, Cultured (PMID 2125206)
- 15-Hydroxy-11 alpha,9 alpha-(epoxymethano)prosta-5,13-dienoic Acid inhibits the reaction [Melatonin results in decreased stem cell fate specification], in A549 Cells (PMID 30421542)
- 15-Hydroxy-11 alpha,9 alpha-(epoxymethano)prosta-5,13-dienoic Acid results in increased vasoconstriction, in Placenta, Arteries (PMID 1415690, 16026833)
- 15-Hydroxy-11 alpha,9 alpha-(epoxymethano)prosta-5,13-dienoic Acid results in increased vasoconstriction, in Myometrium, Blood Vessels (PMID 15713717)
- 15-Hydroxy-11 alpha,9 alpha-(epoxymethano)prosta-5,13-dienoic Acid results in increased vasoconstriction, in Coronary Vessels (PMID 15117835)
- 15-Hydroxy-11 alpha,9 alpha-(epoxymethano)prosta-5,13-dienoic Acid results in increased vasoconstriction, in Mammary Arteries (PMID 9131289)
- Meclofenamic Acid inhibits the reaction [15-Hydroxy-11 alpha,9 alpha-(epoxymethano)prosta-5,13-dienoic Acid results in increased vasoconstriction], in Placenta, Arteries (PMID 1415690)
- Pinacidil inhibits the reaction [15-Hydroxy-11 alpha,9 alpha-(epoxymethano)prosta-5,13-dienoic Acid results in increased vasoconstriction], in Placenta, Arteries (PMID 16026833)
- Sildenafil Citrate inhibits the reaction [15-Hydroxy-11 alpha,9 alpha-(epoxymethano)prosta-5,13-dienoic Acid results in increased vasoconstriction], in Myometrium, Blood Vessels (PMID 15713717)
